CITED1 (Homo sapiens): relations recorded in Comparative Toxicogenomics Database
Pathway Commons computed the links between genes from records about chemicals. Many just mean that two genes share a chemical or a treatment in the cited papers.

CITED1 has its state changed by CXCL8 [PMID 25435355, 28238931]; HSPA1A [PMID 25435355, 31730894].
CITED1 is affected by 17beta-hydroxy-5alpha-androstan-3-one [PMID 29581250]; 5-aza-2'-deoxycytidine [PMID 21856257]; Aroclor 1254 [PMID 16934159]; N(alpha)-methyl-L-tryptophan [PMID 31054353]; Resveratrol [PMID 23557933]; aflatoxin B1 [PMID 27153756]; all-trans-retinoic acid [PMID 33167477]; benzo[a]pyrene [PMID 25435355, 27901495, 32234424]; bis(2-ethylhexyl) phthalate [PMID 31163220]; bisphenol A [PMID 30245210, 31715268, 34947998]; butanal [PMID 26079696]; cisplatin [PMID 27392435]; copper(II) sulfate [PMID 19549813]; dexamethasone [PMID 34742744]; doxorubicin [PMID 29803840]; methylisothiazolinone [PMID 31629900]; methylmercury chloride [PMID 28001369]; paracetamol [PMID 26690555, 33387578]; propanal [PMID 26079696]; quercetin [PMID 15309432]; tunicamycin [PMID 22378314]; valproic acid [PMID 23179753, 25979313, 28001369, 33150595].